Expression of ACE2, Soluble ACE2, Angiotensin I, Angiotensin II and Angiotensin-(1-7) Is Modulated in COVID-19 Patients
Expression of ACE2, Soluble ACE2, Angiotensin I, Angiotensin II and Angiotensin-(1-7) Is Modulated in COVID-19 Patients. Ikram Omar Osman, et al. Front Immunol. 2021;12:625732. PMC8236950, F5

Schematic representation of the possible dysfunction of the angiotensin metabolites pathway in COVID-19 patients. (A) Modelization of the concentration of angiotensin metabolites in plasma of healthy volunteers, prolonged viral shedders, and short viral shedders. For each group, the individual circles indicate the metabolite median concentrations, shown in pg/mL. The arrows between the circles mark the catalyzing reactions mediated by the indicated enzymes. (B) Schematic diagram of the renin-angiotensin system (RAS) cascade in a normal physiological state and in COVID-19 patients. Renin cleaves Angiotensinogen to Ang I which is further processed to the vasoconstrictor Ang II peptide by ACE. The upper left panel illustrates the Ang II pathway of Ang-(1-7) biosynthesis where ACE2 converts Ang II to Ang-(1-7) and also Ang I to Ang-(1-9) next converted in Ang-(1-7) by ACE peptidase, leading to protective signal through MAS-receptor. This is the physiological state. The upper-right panel illustrates the possible dysfunction of signals when SARS-CoV-2 is attached to its ACE2 receptor. Under this condition Ang-(1-7) synthesis through ACE2 is likely decreased, Ang II accumulates and, increased Ang II binding to AT1R - leads to proinflammatory signals that ultimately will trigger both tissues damage (in particular lungs and heart) and hypertension. The lower - panel illustrates that during COVID-19, the ACE2 mRNA expression is reduced leading to low surface expression of ACE2 (and plasma sACE2), Ang II is in excess in plasma, yet Ang-(1-7) remains synthesized through the NEP/TOP alternative pathway where neprilysin (NEP) and thimet oligopeptidase (TOP) convert Ang I to Ang-(1-7).

Possible Homo sapiens genes, matched automatically to the figure's text: ACE2, ACE, TMPRSS2, STAT3, JAK2
